Organism: Homo sapiens
Source: CORUM
Purification: coimmunoprecipitation
Reference: PMID 11729228

Subunits (2):
- PPP4C (protein phosphatase 4 catalytic subunit): Serine/threonine-protein phosphatase 4 catalytic subunit
- PPP4R1 (protein phosphatase 4 regulatory subunit 1): Serine/threonine-protein phosphatase 4 regulatory subunit 1

Complex: PPP4C-PPP4R1 complex
Functions: protein serine/threonine phosphatase activity
